NKD2: innate immunity interactions
Curated in InnateDB. Organism: Homo sapiens.

NKD2 physically associates with RCHY1 (physical association). coimmunoprecipitation, epithelial cell, embryonic kidney cell line, PMID 21988832